zinc finger protein ZIC 5
KEGG ortholog K09226
Symbol: ZIC5

[Functional classification]
* KEGG Orthology (KO) > Brite Hierarchies > Protein families: genetic information processing > Transcription factors
* Transcription factors > Eukaryotic type > Zinc finger > Cys2His2 GLI-like

[Genes in model organisms]
* Homo sapiens (human): ZIC5
* Mus musculus (house mouse): Zic5
* Rattus norvegicus (rat): Zic5
* Danio rerio (zebrafish): zic5

[References]
* Ishiguro A et al. Molecular properties of Zic4 and Zic5 proteins: functional diversity within Zic family. Biochem Biophys Res Commun 324:302-7 (2004) doi:10.1016/j.bbrc.2004.09.052
* Knight RD and Shimeld SM. Identification of conserved C2H2 zinc-finger gene families in the Bilateria. Genome Biol 2:RESEARCH0016 (2001) doi:10.1186/gb-2001-2-5-research0016
